Mode of action of MSC's for treating COVID-19: 1.Ifusion of MSC's 2
Mesenchymal stem cell immunomodulation and regeneration therapeutics as an ameliorative approach for COVID-19 pandemics. Pooja Yadav, et al. Life Sci. 2020 Dec 15;263:118588-118588. PMC7547615, F3

Mode of action of MSC's for treating COVID-19: 1.Ifusion of MSC's 2. MSC's immunomodulation and regenerative potential in the inflamed lung after MSC's infusion. a. Infused MSC's generate T-cell tolerance thus escaping host T-cell mediated rejection. b. MSC’s inhibit viral entry as they lack ACE-2 and TMRSS2. c. MSC's or exosomes mediate secondary microbial infection in COVID-19 patients by secreting antimicrobial proteins such as defensin and by activating the phagocytosis mode of macrophage. d. MSC's inhibit the major pathway that is cytokine storm by modulating the immune cells as described in . e. MSC's mediate the clearance of lung fluid by activating the Na+-K+ pump via exosomes released KGF or Lipoxin A4. f. Inhibit the apoptosis of epithelial/endothelial cells vis modulating hypoxia-induced factor-α and ROS. Downregulated cytokines and chemokines via MSC’s also reduce hypoxia conditions and further help in the MSC's mediated process. g. MSC's inhibit the cell signaling pathways mediated by TLR or PRR’s resultant in further modulation of cytokines and decreasing vascular permeability. h. Administered MSC's-CM or exosomes or MSC's also promote the process of angiogenesis via releasing several paracrine factors such as granulocyte-monocyte colony-stimulating factor, Interleukin-3, etc. i. Lung fibrosis also reduce via regenerating epithelial type II cells and by MSC's differentiated AT-II-like cells. The figure is made via biorender application: https://biorender.com/)

Candidate Homo sapiens genes, from OCR of the figure and alias matching: MSC, HGF, EGF, ACE2, BNIP3
